valyl-tRNA synthetase (Valyl-tRNA synthetase, valS, UniProt P07118)

Organism: Escherichia coli K-12
EC: 6.1.1.9

Reactions catalysed:
L-Valine + Adenosine triphosphate + Hydrogen Ion + tRNA(Val) => Adenosine monophosphate + Pyrophosphate + L-Valyl-tRNA(Val)

Function:
Involved in nucleotide binding. Catalyzes the attachment of valine to tRNA(Val). As ValRS can inadvertently accommodate and process structurally similar amino acids such as threonine, to avoid such errors, it has a "posttransfer" editing activity that hydrolyzes mischarged Thr-tRNA(Val) in a tRNA-dependent manner.